A drug

## Properties
  Formula: C12H22N2O8S2
  Exact mass: 386.0818
  Mol weight: 386.45

## Efficacy
  Antineoplastic, Alkylating agent

## Targets
  DNA

## Class
  Antineoplastic
  DG01677  Alkylating agent
  DG01721  Methanesulfonate derivative

Name of this drug: Piposulfan (USAN/INN)
KEGG drug D05487
Also called: Ancyte (TN)

## Classification
  Drug groups > Antineoplastic > DG01677  Alkylating agent > DG01721  Methanesulfonate derivative

## Cross-references
  CAS: 2608-24-4
  PubChem: 47207156
  LigandBox: D05487
  NIKKAJI: J7.628G
